MNXR161520: Phospholipid: diacylglycerol acyltransferase (18:2(9Z,12Z)/20:5(5Z,8Z,11Z,14Z,17Z)/20:4(5Z,8Z,11Z,14Z))

Reaction: 1,2-Diacyl-sn-glycerol(18:2(9Z,12Z)/20:5(5Z,8Z,11Z,14Z,17Z)) (MNXM1091559) + Phosphatidylcholine(18:2(9Z,12Z)/20:4(5Z,8Z,11Z,14Z)) (MNXM1093788) = 1-18:2(9Z,12Z)-2-lysophosphatidylcholine (MNXM1091653) + Triacylglycerol (18:2(9Z,12Z)/20:5(5Z,8Z,11Z,14Z,17Z)/20:4(5Z,8Z,11Z,14Z)) (MNXM1094225)
Not balanced or not checked.
Compounds:
- 1,2-Diacyl-sn-glycerol(18:2(9Z,12Z)/20:5(5Z,8Z,11Z,14Z,17Z)) (MNXM1091559; biggM:12dgr182n6205n3)
- Phosphatidylcholine(18:2(9Z,12Z)/20:4(5Z,8Z,11Z,14Z)) (MNXM1093788; biggM:pc182n6204n6)
- 1-18:2(9Z,12Z)-2-lysophosphatidylcholine (MNXM1091653; biggM:1agpc182)
- Triacylglycerol (18:2(9Z,12Z)/20:5(5Z,8Z,11Z,14Z,17Z)/20:4(5Z,8Z,11Z,14Z)) (MNXM1094225; biggM:tag182n6205n3204n6)

The same reaction in each source database:
- BiGG PLDAGAT_LNA_EPA_ARA_PC_5_c (Phospholipid: diacylglycerol acyltransferase (18:2(9Z,12Z)/20:5(5Z,8Z,11Z,14Z,17Z)/20:4(5Z,8Z,11Z,14Z))): 1-18:2(9Z,12Z)-2-lysophosphatidylcholine + Triacylglycerol (18:2(9Z,12Z)/20:5(5Z,8Z,11Z,14Z,17Z)/20:4(5Z,8Z,11Z,14Z)) = Phosphatidylcholine(18:2(9Z,12Z)/20:4(5Z,8Z,11Z,14Z)) + 1,2-Diacyl-sn-glycerol(18:2(9Z,12Z)/20:5(5Z,8Z,11Z,14Z,17Z))
